MNXR174178: aromatic-amino-acid:glyoxylate aminotransferase

Reaction: glycine (MNXM29) + Aromatic-Oxoacids (MNXM491601) = Aromatic-Amino-Acids (MNXM491600) + glyoxylate (MNXM69)
Not balanced or not checked.
Compounds:
- glycine (MNXM29; chebi:57305), C2H5NO2, charge 0, SMILES [NH3+]CC(=O)[O-]
- Aromatic-Oxoacids (MNXM491601; seedM:cpd22394), C2O3*, charge -1, SMILES [*]C(=O)C(=O)[O-]
- Aromatic-Amino-Acids (MNXM491600; seedM:cpd22393), C2H4NO2*, charge 0, SMILES [*]C([NH3+])C(=O)[O-]
- glyoxylate (MNXM69; chebi:36655), C2HO3, charge -1, SMILES O=CC(=O)[O-]
EC numbers: 2.6.1.60 (aromatic-amino-acid--glyoxylate transaminase)

The same reaction in each source database:
- ModelSEED rxn17656 (aromatic-amino-acid:glyoxylate aminotransferase; 2.6.1.60-RXN.c; aromatic-amino-acid-glyoxylate transaminase): Glyoxalate + Aromatic-Amino-Acids = Glycine + Aromatic-Oxoacids
